Organism: Homo sapiens

Complexes listed under this subunit:
1. [this subunit] x2, MTTP x2 [PDB; PDB:8eoj, PDB:6i7s]
2. [this subunit] x2 [PDB; PDB:8gdy, PDB:4ju5, PDB:4el1]
3. HT_SC_Cluster326: [this subunit], PDIA4, PDIA3, PDIA2, PDILT, EDEM1, EDEM2, EDEM3 [Compleat]
4. Prolyl 4-hydroxylase (alpha(III)-type): [this subunit], P4HA3 [CORUM, Compleat; PMID 14500733]
5. Prolyl 4-hydroxylase (alpha(I)-type): [this subunit], P4HA1 [CORUM, Compleat, SPIKE; PMID 7753822]
6. Prolyl 4-hydroxylase (alpha(II)-type): P4HA2 x2, [this subunit] x2 [Compleat, PDB; PMID 7753822; PDB:7zsc]
7. (ER)-localized multiprotein complex, in absence of Ig heavy chains: [this subunit], HSPA5, PDIA4, HSP90B1, PPIB, PDIA3, SDF2L1, UGGT1, CABP1, HYOU1 [Compleat; PMID 12475965]
8. (ER)-localized multiprotein complex, Ig heavy chains associated: [this subunit], HSPA5, PDIA4, HSP90B1, PPIB, PDIA3, SDF2L1, UGGT1, CABP1, DNAJB11, HYOU1 [Compleat; PMID 12475965]

Subunit: P4HB